Target: NR4A3
Organism: Homo sapiens
Identifier: Q92570
Protein name: Nuclear receptor subfamily 4 group A member 3

Regulation collected from pathway and interaction resources:
1. CTNNB1 (Catenin beta-1) activates NR4A3 [SignaLink3; PMID 21362399, 23331499]
2. NR3C1 (Glucocorticoid receptor) activates NR4A3 [SignaLink3; PMID 15591535, 23331499]
3. NR4A1 (Nuclear receptor subfamily 4immunitygroup A member 1) activates NR4A3 [SignaLink3; PMID 12529383, 23331499]
4. NR4A2 (Nuclear receptor subfamily 4 group A member 2) activates NR4A3 [SignaLink3; PMID 12529383, 23331499]
5. RPS6KA1 (Ribosomal protein S6 kinase alpha-1) acts on NR4A3 [HPRD, HPRD-phos, PhosphoPoint, PhosphoSite, SIGNOR, iPTMnet; PMID 16223362]
6. TLX1 (T-cell leukemia homeobox protein 1) acts on NR4A3 [SPIKE; PMID 15384172]
7. Signalling regulators without a cited paper, each inhibits NR4A3: CREB1 [Wang]
8. Signalling regulators without a cited paper, each activates NR4A3: MARK2, PTH [Wang]
9. CREB1 (Cyclic AMP-responsive element-binding protein 1) induces transcription of NR4A3 [ExTRI, FANTOM4, GEREDB, NTNU.Curated, RegNetwork, SIGNOR, TRED, TRRUST, DoRothEA confidence A; PMID 10701778, 11830332, 14962944, 15949808, 16945922, 17596136, 17668895]
10. EPAS1 (Endothelial PAS domain-containing protein 1) regulates transcription of NR4A3 [PAZAR; PMID 20061373]
11. FOXP3 (Forkhead box protein P3) regulates transcription of NR4A3 [HTRIdb; PMID 20554955]
12. NR3C1 (Glucocorticoid receptor) represses transcription of NR4A3 [SIGNOR; PMID 15591535]
13. RELA (Transcription factor p65) induces transcription of NR4A3 [HTRI, HTRIdb, DoRothEA confidence D; PMID 20018891]
14. TLX1 (T-cell leukemia homeobox protein 1) induces transcription of NR4A3 [TRRUST, DoRothEA confidence D; PMID 15384172]
15. TP53 (Cellular tumor antigen p53) induces transcription of NR4A3 [SIGNOR; PMID 30455429]
16. Transcription factors without a cited paper, each regulates transcription of NR4A3: HIF1A [TFe, DoRothEA confidence A]
17. hsa-miR-508 targets the mRNA of NR4A3 [miRTarBase; PMID 33942991]
18. Phosphorylation at Ser376 by RPS6KA1 [HPRD, KEA, SIGNOR; PMID 16223362]
19. Phosphorylation at Ser387 by RPS6KA1 [HPRD, KEA, PhosphoSite; PMID 16223362]
20. Binding partners, no direction known: SIX3 [HINT, HPRD, Lit-BM-17, SPIKE; PMID 11173923, 12543801, 15523651]

Intercellular roles and location: intracellular
SignaLink pathways: Nuclear hormone receptor